leloup5 (SBML model, repository ICB-DCM/solverstudy)

Organism: Homo sapiens

Compartments: cell (size 1) GO:0005623

Species
- Bc: initial 0; UniProt O00327 BMAL1
- Bcp: initial 0; UniProt O00327 BMAL1
- Bn: initial 0; UniProt O00327 BMAL1
- Bnp: initial 0; UniProt O00327 BMAL1
- Cc: initial 0; UniProt Q8IV71 CRY2; UniProt Q16526 CRY1
- Ccp: initial 0; UniProt Q8IV71 CRY2; UniProt Q16526 CRY1
- In: initial 0
- Mb: initial 0; UniProt O00327 BMAL1; CHEBI:33699
- Mc: initial 0; UniProt Q16526 CRY1; UniProt Q8IV71 CRY2; CHEBI:33699
- Mp: initial 0; UniProt P56645 PER3; UniProt O15055 PER2; UniProt O15534 PER1; CHEBI:33699
- Mr: initial 0; UniProt Q6EEZ7; CHEBI:33699
- PCc: initial 0; UniProt Q8IV71 CRY2; UniProt P56645 PER3; UniProt Q16526 CRY1; UniProt O15534 PER1
- PCcp: initial 0; UniProt Q8IV71 CRY2; UniProt P56645 PER3; UniProt Q16526 CRY1; UniProt O15534 PER1
- PCn: initial 0; UniProt Q8IV71 CRY2; UniProt P56645 PER3; UniProt Q16526 CRY1; UniProt O15534 PER1
- PCnp: initial 0; UniProt Q8IV71 CRY2; UniProt P56645 PER3; UniProt Q16526 CRY1; UniProt O15534 PER1
- Pc: initial 0; UniProt P56645 PER3; UniProt O15055 PER2; UniProt O15534 PER1
- Pcp: initial 0; UniProt P56645 PER3; UniProt O15055 PER2; UniProt O15534 PER1
- Rc: initial 0; UniProt Q6EEZ7
- Rn: initial 0; UniProt Q6EEZ7

Reactions
1. Mb synthesized: (nothing) => Mb
   modifier: Rn (lowers the rate)
   rate = cell * function_0(vsb, K, m, Rn)
   with vsb = 1.8, K (Kib) = 1, m = 2
   GO:0045892
2. Mb translated into protein: (nothing) => Bc
   modifier: Mb (raises the rate)
   rate = cell * function_1(k, Mb)
   with k (ksb) = 0.32
   GO:0006412
3. Mp translated into protein: (nothing) => Pc
   modifier: Mp (raises the rate)
   rate = cell * function_1(k, Mp)
   with k (ksp) = 1.2
   GO:0006412
4. Pcp specific degradation: Pcp => (nothing)
   rate = cell * function_2(V, Pcp, Km)
   with V (vdpc) = 3.4, Km (Kd) = 0.3
   GO:0008233
5. Pc phospholation: Pc => Pcp
   rate = cell * function_2(V, Pc, Km)
   with V (V1p) = 9.6, Km (Kp) = 1.006
   GO:0006468
6. Cc and Pc produce PCc: Cc + Pc <=> PCc
   rate = cell * (k1 * Cc * Pc - k2 * PCc)
   with k1 (k3) = 0.8, k2 (k4) = 0.4
   GO:0043623
7. PCc phospholation: PCc => PCcp
   rate = cell * function_2(V, PCc, Km)
   with V (V1pc) = 2.4, Km (Kp) = 1.006
   GO:0006468
8. PCcp specific degradation: PCcp => (nothing)
   rate = cell * function_2(V, PCcp, Km)
   with V (vdpcc) = 1.4, Km (Kd) = 0.3
   GO:0008233
9. PCc transfered into nuclear: PCc <=> PCn
   rate = cell * (k1 * PCc - k2 * PCn)
   with k1 = 0.8, k2 = 0.4
   GO:0000060
10. PCnp nonspecific degradation: PCnp => (nothing)
   rate = cell * k1 * PCnp
   with k1 (kdn) = 0.02
   GO:0044257
11. Bcp nonspecific degradation: Bcp => (nothing)
   rate = cell * k1 * Bcp
   with k1 (kdn) = 0.02
   GO:0044257
12. Bnp nonspecific degradation: Bnp => (nothing)
   rate = cell * k1 * Bnp
   with k1 (kdn) = 0.02
   GO:0044257
13. Mb nonspecific degradation: Mb => (nothing)
   rate = cell * k1 * Mb
   with k1 (kdmb) = 0.02
   GO:0044257
14. Mc synthesis: (nothing) => Mc
   modifier: Bn (raises the rate)
   rate = cell * function_3(Vs, Bn, n, K)
   with Vs (vsc) = 2.2, n = 2, K (Kac) = 0.6
   GO:0045893
15. PCn phospholation: PCn => PCnp
   rate = cell * function_2(V, PCn, Km)
   with V (V3pc) = 2.4, Km (Kp) = 1.006
   GO:0006468
16. Mp nonspecific degradation: Mp => (nothing)
   rate = cell * k1 * Mp
   with k1 (kdmp) = 0.02
   GO:0044257
17. Per_Cry and Clock_Bmal form inactive complex: PCn + Bn <=> In
   rate = cell * (k1 * PCn * Bn - k2 * In)
   with k1 (k7) = 1, k2 (k8) = 0.2
   GO:0043623
18. Mb specific degradation: Mb => (nothing)
   rate = cell * function_2(V, Mb, Km)
   with V (vmb) = 1.3, Km (Kmb) = 0.4
   GO:0008233
19. Mc specific degradation: Mc => (nothing)
   rate = cell * function_2(V, Mc, Km)
   with V (vmc) = 2, Km (Kmc) = 0.4
   GO:0008233
20. Mp specific degradation: Mp => (nothing)
   rate = cell * function_2(V, Mp, Km)
   with V (vmp) = 2.2, Km (Kmp) = 0.3
   GO:0008233
21. Pc nonspecific degradation: Pc => (nothing)
   rate = cell * k1 * Pc
   with k1 (kdn) = 0.02
   GO:0044257
22. Cc nonspecific degradation: Cc => (nothing)
   rate = cell * k1 * Cc
   with k1 (kdnc) = 0.02
   GO:0044257
23. Pcp nonspecific degradation: Pcp => (nothing)
   rate = cell * k1 * Pcp
   with k1 (kdn) = 0.02
   GO:0044257
24. Bc phosphorylation: Bc => Bcp
   rate = cell * function_2(V, Bc, Km)
   with V (V1b) = 1.4, Km (Kp) = 1.006
   GO:0006468
25. Ccp nonspecific degradation: Ccp => (nothing)
   rate = cell * k1 * Ccp
   with k1 (kdn) = 0.02
   GO:0044257
26. PCcp nonspecific degradation: PCcp => (nothing)
   rate = cell * k1 * PCcp
   with k1 (kdn) = 0.02
   GO:0044257
27. PCc nonspecific degradation: PCc => (nothing)
   rate = cell * k1 * PCc
   with k1 (kdn) = 0.02
   GO:0044257
28. PCnp specific degradation: PCnp => (nothing)
   rate = cell * function_2(V, PCnp, Km)
   with V (vdpcn) = 1.4, Km (Kd) = 0.3
   GO:0008233
29. Bc nonspecific degradation: Bc => (nothing)
   rate = cell * k1 * Bc
   with k1 (kdn) = 0.02
   GO:0044257
30. Bcp specific degradation: Bcp => (nothing)
   rate = cell * function_2(V, Bcp, Km)
   with V (vdbc) = 3, Km (Kd) = 0.3
   GO:0008233
31. Bn phospholation: Bn => Bnp
   rate = cell * function_2(V, Bn, Km)
   with V (V3b) = 1.4, Km (Kp) = 1.006
   GO:0006468
32. Bnp specific degradation: Bnp => (nothing)
   rate = cell * function_2(V, Bnp, Km)
   with V (vdbn) = 3, Km (Kd) = 0.3
   GO:0008233
33. In nonspecific degration: In => (nothing)
   rate = cell * k1 * In
   with k1 (kdn) = 0.02
   GO:0044257
34. In specific degradation: In => (nothing)
   rate = cell * function_2(V, In, Km)
   with V (vdin) = 1.6, Km (Kd) = 0.3
   GO:0008233
35. Bc transfered from cytosolic to nuclear: Bc <=> Bn
   rate = cell * (k1 * Bc - k2 * Bn)
   with k1 (k5) = 0.8, k2 (k6) = 0.4
   GO:0000060
36. Bn nonspecific degradation: Bn => (nothing)
   rate = cell * k1 * Bn
   with k1 (kdn) = 0.02
   GO:0044257
37. Bcp dephospholation: Bcp => Bc
   rate = cell * function_2(V, Bcp, Km)
   with V (V2b) = 0.2, Km (Kdp) = 0.1
   GO:0006470
38. Bnp dephospholation: Bnp => Bn
   rate = cell * function_2(V, Bnp, Km)
   with V (V4b) = 0.4, Km (Kdp) = 0.1
   GO:0006470
39. Ccp dephospholation: Ccp => Cc
   rate = cell * function_2(V, Ccp, Km)
   with V (V2c) = 0.2, Km (Kdp) = 0.1
   GO:0006470
40. Pcp dephospholation: Pcp => Pc
   rate = cell * function_2(V, Pcp, Km)
   with V (V2p) = 0.6, Km (Kdp) = 0.1
   GO:0006470
41. PCnp dephospholation: PCnp => PCn
   rate = cell * function_2(V, PCnp, Km)
   with V (V4pc) = 0.2, Km (Kdp) = 0.1
   GO:0006470
42. PCn nonspecific degradation: PCn => (nothing)
   rate = cell * k1 * PCn
   with k1 (kdn) = 0.02
   GO:0044257
43. PCcp dephospholation: PCcp => PCc
   rate = cell * function_2(V, PCcp, Km)
   with V (V2pc) = 0.2, Km (Kdp) = 0.1
   GO:0006470
44. Mr synthesized: (nothing) => Mr
   modifier: Bn (raises the rate)
   rate = cell * function_3(Vs, Bn, n, K)
   with Vs (vsr) = 1.6, n = 2, K (Kar) = 0.6
   GO:0045893
45. Mr nonspecific degradation: Mr => (nothing)
   rate = cell * k1 * Mr
   with k1 (kdmr) = 0.02
   GO:0044257
46. Mc translated into protein: (nothing) => Cc
   modifier: Mc (raises the rate)
   rate = cell * function_1(k, Mc)
   with k (ksc) = 3.2
   GO:0006412
47. Mr specific degradation: Mr => (nothing)
   rate = cell * function_2(V, Mr, Km)
   with V (vmr) = 1.6, Km (Kmr) = 0.4
   GO:0008233
48. Mr translated into protein: (nothing) => Rc
   modifier: Mr (raises the rate)
   rate = cell * function_1(k, Mr)
   with k (ksr) = 1.7
   GO:0006412
49. Rc transfered into nuclear: Rc <=> Rn
   rate = cell * (k1 * Rc - k2 * Rn)
   with k1 (k9) = 0.8, k2 (k10) = 0.4
   GO:0000060
50. Rc specific degradation: Rc => (nothing)
   rate = cell * function_2(V, Rc, Km)
   with V (vdrc) = 4.4, Km (Kd) = 0.3
   GO:0008233
51. Rc nonspecific degradation: Rc => (nothing)
   rate = cell * k1 * Rc
   with k1 (kdn) = 0.02
   GO:0044257
52. Rn specific degradation: Rn => (nothing)
   rate = cell * function_2(V, Rn, Km)
   with V (vdrn) = 0.8, Km (Kd) = 0.3
   GO:0008233
53. Rn nonspecific degradation: Rn => (nothing)
   rate = cell * k1 * Rn
   with k1 (kdn) = 0.02
   GO:0044257
54. Mc nonspecific degradation: Mc => (nothing)
   rate = cell * k1 * Mc
   with k1 (kdmc) = 0.02
   GO:0044257
55. Cc phosphorylation: Cc => Ccp
   rate = cell * function_2(V, Cc, Km)
   with V (V1c) = 1.2, Km (Kp) = 1.006
   GO:0006468
56. Ccp specific degradation: Ccp => (nothing)
   rate = cell * function_2(V, Ccp, Km)
   with V (vdcc) = 1.4, Km (Kd) = 0.3
   GO:0008233
57. Mp synthesis: (nothing) => Mp
   modifier: Bn
   rate = cell * function_3(parameter_0000097, Bn, n, K)
   with n = 2, K (Kap) = 0.6
   GO:0045893

Rules and equations
- parameter_0000097 = 2.4 + (3 - 2.4) * parameter_0000096
- parameter_0000096 = function_5(12, time)

Functions
- function_2(V, substrate, Km) = V * substrate / (Km + substrate)
- function_3(Vs, B, n, K) = Vs * B^n / (K^n + B^n)
- function_5(length, tt) = ceiling(sin(pi * tt / length + 0.001) / 2)
- function_0(vsb, K, m, Bn) = vsb * K^m / (K^m + Bn^m)
- function_1(k, mRNA) = k * mRNA